Possible Mus musculus genes, matched automatically to the figure's text: ba, Hk, H2-S

Caption: Microbial metabolites program mitochondrial functions in health and disease. Under homeostatic conditions, the healthy microbiota contributes to normal mitochondrial and cellular functions by providing, for example, metabolites that directly feed into mitochondrial bioenergetics or trigger signaling cascades. In diseased states such as chronic intestinal inflammation or cancer, these homeostatic interactions between the dysbiotic microbiota and mitochondria are deregulated and promote a proinflammatory environment fostering carcinogenesis that is characterized by an increase in aerobic glycolysis, a reduction in OxPhos and FAO, changes in mitochondrial membrane permeability and resistance to cell death. Due to its plasticity, interventions targeting the microbiota to restore normal mitochondrial functions are promising novel therapeutic approaches for intestinal inflammation and cancer by counteracting mitochondrial metabolic reprogramming. BA, bile acids; Trp, Tryptophan; SCFA, short-chain fatty acids; FXR/PPAR, farnesoid X receptor/peroxisome proliferators-activated receptor; HK, hexokinase; HDAC, histone deacetylases; TCA, tricarboxylic acid cycle; COX, cyclooxygenase; FAO, fatty acid oxidation; OxPhos, oxidative phosphorylation; PPP, pentose phosphate pathway; NAD, nicotinamide adenine dinucleotide. Created with BioRender.com.
Paper: Mitochondrial Function and Microbial Metabolites as Central Regulators of Intestinal Immune Responses and Cancer. Saskia Weber-Stiehl, et al. Front Microbiol. 2022;13:919424. PMC9277123, F1
Pathway figure: Mitochondrial Function and Microbial Metabolites as Central Regulators of Intestinal Immune Responses and Cancer
